Text mining of the figure suggests these Homo sapiens genes: CCR1, EFS, GPX4, GPX1, GPT, PMS1, ERCC1, ATG3, TSPO, PEX7, PEX12, UGP2, IDH1

Caption: Pathway analysis and co-expression changes in the proteome and transcriptome of H. rhodopensis. (A) Scatter plot of averaged log2 transformed fold changes of abundances of RNA contigs (x-axis) and the corresponding proteins (y-axis). Colored bar represents significant expression changes above log2 of 0.5 for contigs and proteins (n.c.—no change; arrow up—upregulation; arrow down—downregulation). (B) RNA contigs and peptides annotated in the CLUE GO network were searched against the KEGG database and visualized together with available metabolomic data to clarify their involvement in cellular metabolism. Squares represent assigned proteins, rectangles represent transcripts, and circles represent metabolites. The colored bar represents changes in log2 FC between plants in the fresh and dry states. P—phosphorylation event. (C) Pathway signal flow analysis. The pathway was constructed by condensing and enriching a subset of reactions from several primary metabolism pathways of A. thaliana downloaded from KEGG. Unidirectional edges were used for reactions. Nodes are colored from blue to red, corresponding to low to high signals, respectively. The median was regarded as one because it represented the normal state.
Paper: Proteomics Evidence of a Systemic Response to Desiccation in the Resurrection Plant Haberlea rhodopensis. Petko Mladenov, et al. Int J Mol Sci. 2022 Aug;23(15):8520. PMC9369045, F5
Pathway figure: Proteomics Evidence of a Systemic Response to Desiccation in the Resurrection Plant Haberlea rhodopensis
